Ortholog: acyl-CoA dehydrogenase family member 11
KEGG ortholog K11730
Symbol: ACAD11

[Functional classification]
* KEGG Orthology (KO) > Not Included in Pathway or Brite > Unclassified: metabolism > Lipid metabolism

[Genes in model organisms]
* Homo sapiens (human): ACAD11
* Mus musculus (house mouse): Acad11
* Rattus norvegicus (rat): Acad11
* Danio rerio (zebrafish): acad11

[References]
* He M et al. Identification and characterization of new long chain acyl-CoA dehydrogenases. Mol Genet Metab 102:418-29 (2011) doi:10.1016/j.ymgme.2010.12.005
